1,4-alpha-glucan branching enzyme
EC 2.4.1.18
Class: Transferases > Glycosyltransferases > Hexosyltransferases
Systematic name: (1->4)-alpha-D-glucan:(1->4)-alpha-D-glucan 6-alpha-D-[(1->4)-alpha-D-glucano]-transferase
Also called: branching enzyme; amylo-(1,4->1,6)-transglycosylase; Q-enzyme; alpha-glucan-branching glycosyltransferase; amylose isomerase; enzymatic branching factor; branching glycosyltransferase; enzyme Q; glucosan transglycosylase; glycogen branching enzyme; plant branching enzyme; alpha-1,4-glucan:alpha-1,4-glucan-6-glycosyltransferase; starch branching enzyme; 1,4-alpha-D-glucan:1,4-alpha-D-glucan 6-alpha-D-(1,4-alpha-D-glucano)-transferase

Reaction:
  Transfers a segment of a (1->4)-alpha-D-glucan chain to a primary hydroxy group in a similar glucan chain

Reactions in KEGG:
  1,4-alpha-D-Glucan <=> Starch (R06186)
  Amylose <=> Starch (R02110)

Pathways:
  Starch and sucrose metabolism (map00500)
  Metabolic pathways (map01100)
  Biosynthesis of secondary metabolites (map01110)

Comment:
  Converts amylose into amylopectin. The accepted name requires a qualification depending on the product, glycogen or amylopectin, e.g. glycogen branching enzyme, amylopectin branching enzyme. The latter has frequently been termed Q-enzyme.

Orthologs:
  1,4-alpha-glucan branching enzyme (K16149)
  1,4-alpha-glucan branching enzyme (GBE1, glgB, K00700): human GBE1; budding yeast GLC3; Arabidopsis SBE2.1, EMB2729, SBE2.2; E. coli glgB

History:
  EC 2.4.1.18 created 1961

References:
  Barker SA et al. The enzymic synthesis and degradation of starch. Part IV. The purification and storage of the Q-enzyme of the potato. J Chem Soc (Lond) 1705-1711 (1949)
  BAUM H and GILBERT GA. A simple method for the preparation of crystalline potato phosphorylase and Q-enzyme. Nature 171:983-4 (1953) PMID:13063502
  HEHRE EJ. Enzymic synthesis of polysaccharides: a biological type of polymerization. Adv Enzymol Relat Subj Biochem 11:297-337 (1951) PMID:24540594
  Illingworth Brown B and Brown DH. alpha-1,4-Glucan:alpha-1,4-glucan 6-glycosyltransferase from mammalian muscle. Methods Enzymol 8:395-403 (1966)
